Reaction: H2O + beta-1,4-Penta-(N-acetyl-D-glucosamine) <-> Acetate + beta-1,4-Tetra-(N-acetyl-D-glucosaminyl)-D-glucosamine (SABIO-RK)

Aspergillus nidulans: chitin deacetylase (EC 3.5.1.41), cda (Q5AQQ0). Source: Structure and function of a broad- specificity chitin deacetylase from Aspergillus nidulans FGSC A4 (PMID 28496100).
  beta-1,4-Penta-(N-acetyl-D-glucosamine) + H2O => Acetate + beta-1,4-Tetra-(N-acetyl-D-glucosaminyl)-D-glucosamine; cofactor Co2+; rate law Michaelis-Menten; recombinant; 37 °C; concentration(unknown compound) 4e-08 M, Km(beta-1,4-Penta-(N-acetyl-D-glucosamine)) 7.2e-05 ± 2.2e-05 M, kcat 1.4 ± 0.1 s^-1, concentration(beta-1,4-Penta-(N-acetyl-D-glucosamine)) 5e-05 to 0.002 M, concentration(Co2+) 1e-05 M
Colletotrichum lindemuthianum: chitin deacetylase (EC 3.5.1.41), CDA (Q6DWK3). Source: Subsite structure of the endo-type chitin deacetylase from a deuteromycete, Colletotrichum lindemuthianum: an investigation using steady-state kinetic analysis and MS (PMID 12775215).
  beta-1,4-Penta-(N-acetyl-D-glucosamine) + H2O => Acetate + beta-1,4-Tetra-(N-acetyl-D-glucosaminyl)-D-glucosamine; rate law Michaelis-Menten; recombinant; pH 8.5, 30 °C; Km(beta-1,4-Penta-(N-acetyl-D-glucosamine)) 7.9e-05 ± 4e-06 M, concentration(unknown compound) 0.00088 mg/ml, kcat 7 ± 2 s^-1, concentration(beta-1,4-Penta-(N-acetyl-D-glucosamine)) 1e-05 to 0.0005 M, kcat/Km(beta-1,4-Penta-(N-acetyl-D-glucosamine)) 8.9e+04 ± 2e+04 M^-1 s^-1